YTHDC2: pathway-derived functional interactions
Reactome functional interaction network. Organism: Homo sapiens.

- YTHDC2 is functionally linked, without direction, to [same complex, shared input] C1D, DIS3, EXOSC1, EXOSC10, EXOSC2, EXOSC3, EXOSC4, EXOSC5, EXOSC6, EXOSC7, EXOSC8, EXOSC9, MPHOSPH6, MTREX, NCBP1, NCBP2, PABPN1, PAPOLG, RBM26, RBM27, SRRT, YTHDC1, ZC3H3, ZFC3H1.